guizhi-fuling
Homo sapiens, Comparative Toxicogenomics Database, MeSH C525079

Interactions in context:
- guizhi-fuling inhibits the reaction [Lipopolysaccharides results in increased expression of PTGS1 mRNA] (PMID 33149750)
- guizhi-fuling inhibits the reaction [Lipopolysaccharides results in increased expression of PTGS2 mRNA] (PMID 33149750)

Effects on cell and tissue processes:
- guizhi-fuling results in increased positive regulation of blood circulation, in Cardiovascular System (PMID 27340106)
